MNXR171759: reaction in the MetaNetX namespace

Reaction: 2-(9Z-octadecenoyl)-glycerol + phosphate = 2-(9Z-octadecenoyl)-sn-glycero-3-phosphate + H2O
Mass and charge balanced.
Compounds:
- 2-(9Z-octadecenoyl)-glycerol (MNXM12267; chebi:73990), C21H40O4, charge 0, SMILES CCCCCCCC/C=C\CCCCCCCC(=O)OC(CO)CO
- phosphate (MNXM9; chebi:43474), HO4P, charge -2, SMILES [H]OP(=O)([O-])[O-]
- 2-(9Z-octadecenoyl)-sn-glycero-3-phosphate (MNXM738749; chebi:77593), C21H39O7P, charge -2, SMILES CCCCCCCC/C=C\CCCCCCCC(=O)O[C@H](CO)COP(=O)([O-])[O-]
- H2O (WATER; mnx:WATER), H2O, charge 0, SMILES [H]O[H]

The same reaction in each source database:
- Rhea 62096: 2-(9Z-octadecenoyl)-sn-glycero-3-phosphate + H2O = 2-(9Z-octadecenoyl)-glycerol + phosphate
